Pathway for oxidation of tyrosine to HT (adapted from Chen et al
Biosynthesis and Biotechnological Synthesis of Hydroxytyrosol. Jiali Tang, et al. Foods. 2024 Jun;13(11). PMC11171820, F3

Pathway for oxidation of tyrosine to HT (adapted from Chen et al. [44]). (a) Highly efficient mutant enzymes HpaBC and TYO were obtained by protein engineering, which sequentially lifted the two rate-limiting steps in the original HT synthesis pathway and increased the HT synthesis capacity of the original synthesis pathway (conversion rate greater than 90%). (b) L-tyrosine oxidation is catalyzed by tyrosine hydroxylase (TH) in the presence of the pterin cofactor (conversion rate less than 20%). DODC: L-DOPA decarboxylase; TYO: tyramine oxidase; ADH: alcohol dehydrogenase; 3,4-DHPAA: 3,4-dihydroxyphenylacetaldehyde
